S100a9: innate immunity interactions
Curated in InnateDB. Organism: Mus musculus.

- Complex of 3 interactors (physical association). coimmunoprecipitation, epithelial cell, colonic cancer cell line, PMID 21228116